Chemotherapeutic drugs and the signaling pathways involved in resistance mechanisms in breast cancer
Decoding breast cancer treatment resistance through genetic, epigenetic, and immune-regulatory mechanisms: from molecular insights to translational perspectives. Suryendu Saha, et al. Cancer Drug Resist. 2025;8(NA). PMC12366494, F2

Schematic representation of chemotherapeutic drugs and the signaling pathways involved in resistance mechanisms in breast cancer. The figure demonstrates the major signaling pathways implicated in breast cancer chemoresistance and tumor growth, including the PI3K/Akt, mTOR, MAPK, RTK, IL-6/STAT3, TGF-β, Hedgehog, and Hippo signaling cascades. Epigenetic modifications alter these signaling networks, resulting in EMT, CSC enhancement, and reduced treatment sensitivity. Paclitaxel resistance involves activation of the PI3K/Akt pathway and suppression of Hippo signaling. Endocrine resistance is associated with enhanced mTOR activity. Tamoxifen resistance features elevated IL-6/STAT3 and MAPK signaling. In palbociclib resistance, both IL-6/STAT3 and RTK pathways are upregulated. RTK signaling is also reduced in lapatinib resistance, while PI3K/Akt is enhanced in adriamycin resistance. Created in BioRender. Malhotra, D. (2025) rf3yj6x. EMT: Epithelial-to-mesenchymal transition; CSC: cancer stem cell
